Ins1
Organism: Mus musculus
Protein name: Insulin-1

Receptors in cell-cell communication lists:
Insr (Insulin receptor): listed by CellChatDB v2, OmniPath ligrecextra; INSULIN signalling; secreted signaling; KEGG: mmu04910; stimulation; PMID 24633815, 15870194, 2550426, 35177603, 20332342, 29512653, 21317886, 21743783, 23363978, 30197476, 22832498, 24296476, 8393875, 35289328, 36310231, 16956584, 23304064, 23223021, 31727777, 30356040, 29604334, 19902173, 23302862, 36171189, 22521887, 29061371, 18988627, 26245346, 33293421, 36181268, 31436533, 1654905, 31206703, 26374090, 35074483, 34208786, 11278498, 29069585, 23331499, 25092300, 19752148, 32483339
Lrp2 (Low-density lipoprotein receptor-related protein 2): listed by Cain 2020, ConnectomeDB2025; inferred from the human pair; PMID 9773776
E9QNX9: listed by OmniPath ligrecextra; stimulation; PMID 1851182, 23331499, 32275863, 18988627
INS1R: listed by Cain 2020
Igf1r (Insulin-like growth factor 1 receptor): listed by Cain 2020